N-Methyl-L-glutamate
KEGG compound C01046
Also called: N-Methyl-L-glutamic acid

## Properties
- Formula: C6H11NO4
- Exact mass: 161.0688
- Mol weight: 161.16

## Reactions
- N-Methyl-L-glutamate + Acceptor + H2O <=> L-Glutamate + Formaldehyde + Reduced acceptor (R00609, EC 1.5.99.5)
- Methylamine + L-Glutamate <=> Ammonia + N-Methyl-L-glutamate (R01586, EC 2.1.1.21)

## Pathways
- Methane metabolism (map00680)
- Metabolic pathways (map01100)
- Microbial metabolism in diverse environments (map01120)

## Cross-references
- PubChem: 4288
- ChEBI: 16440
- PDB-CCD: EME[PDBj]
- NIKKAJI: J253.918G
